ASXL1 (ASXL transcriptional regulator 1)
Homo sapiens, CollecTRI2

Regulator class: transcription cofactor
Content: signed links from curated resources and from text mining of abstracts (ExTRI2); counts in brackets are statements of an increase or a decrease

Activated targets (8):
- EZH2 (enhancer of zeste 2 polycomb repressive complex 2 subunit): ExTRI2; PMID 28701722
- CYBB (cytochrome b-245 beta chain): ExTRI2; PMID 29532865
- FOXK1 (forkhead box K1): ExTRI2; PMID 32683582
- CDKN2A (cyclin dependent kinase inhibitor 2A): ExTRI2, SIGNOR (4 up, 3 down); PMID 29967380, 28701722, 31281161, 26470845
- BAP1 (BRCA1 associated deubiquitinase 1): ExTRI2; PMID 32683582
- AKT1 (AKT serine/threonine kinase 1): ExTRI2 (2 up, 1 down); PMID 33758188, 32236560, 35682627
- MIR125A (microRNA 125a): ExTRI2 (2 up, 0 down); PMID 24216483
- CDKN2B (cyclin dependent kinase inhibitor 2B): ExTRI2, SIGNOR (7 up, 0 down); PMID 26470845

Repressed targets (26):
- HOXA4 (homeobox A4): ExTRI2; PMID 19833123
- HOXA7 (homeobox A7): ExTRI2 (1 up, 2 down); PMID 32378586, 19833123
- EGR1 (early growth response 1): ExTRI2; PMID 36005555
- ITGB3 (integrin subunit beta 3): ExTRI2; PMID 30266822
- ID1 (inhibitor of DNA binding 1): ExTRI2 (0 up, 3 down); PMID 31640815
- FLT3 (fms related receptor tyrosine kinase 3): ExTRI2; PMID 34699595
- NRAS (NRAS proto-oncogene, GTPase): ExTRI2; PMID 30226831
- NR1H3 (nuclear receptor subfamily 1 group H member 3): ExTRI2; PMID 24321552
- HOXA9 (homeobox A9): ExTRI2, SIGNOR (5 up, 4 down); PMID 22897849, 32378586, 24216483
- SETBP1 (SET binding protein 1): ExTRI2; PMID 25306901
- MYCN (MYCN proto-oncogene, bHLH transcription factor): ExTRI2 (1 up, 3 down); PMID 30389914
- IRF8 (interferon regulatory factor 8): ExTRI2; PMID 32378586
- KDM6B (lysine demethylase 6B): ExTRI2; PMID 30266822
- MTOR (mechanistic target of rapamycin kinase): ExTRI2; PMID 38102390
- MYC (MYC proto-oncogene, bHLH transcription factor): ExTRI2 (0 up, 2 down); PMID 30226831, 36526735
- BRD4 (bromodomain containing 4): ExTRI2; PMID 30226831, 34536441
- E2F1 (E2F transcription factor 1): ExTRI2 (1 up, 1 down); PMID 30389914, 33764257
- RARA (retinoic acid receptor alpha): ExTRI2, SIGNOR (2 up, 1 down); PMID 16606617, 19880879
- NFATC1 (nuclear factor of activated T cells 1): ExTRI2 (0 up, 2 down); PMID 30266822
- BCL2 (BCL2 apoptosis regulator): ExTRI2 (0 up, 2 down); PMID 34548471, 24255920
- PPARG (peroxisome proliferator activated receptor gamma): ExTRI2; PMID 21047783
- PMAIP1 (phorbol-12-myristate-13-acetate-induced protein 1): ExTRI2; PMID 37916386
- HIF1A (hypoxia inducible factor 1 subunit alpha): ExTRI2; PMID 30139811
- HOXA5 (homeobox A5): ExTRI2 (1 up, 1 down); PMID 32378586
- PRDM1 (PR/SET domain 1): ExTRI2; PMID 30266822
- HOXC8 (homeobox C8): ExTRI2; PMID 19833123

Targets with no sign in the literature, given a positive sign by the database's default rules (13):
- MYB (MYB proto-oncogene, transcription factor): ExTRI2; PMID 32492700
- VCAM1 (vascular cell adhesion molecule 1): ExTRI2; PMID 29423272
- POU5F1 (POU class 5 homeobox 1): ExTRI2; PMID 27237378
- FGFR1 (fibroblast growth factor receptor 1): ExTRI2; PMID 37480761
- FABP4 (fatty acid binding protein 4): TRRUST; PMID 21047783
- TFAP2A (transcription factor AP-2 alpha): ExTRI2; PMID 21047783
- TET2 (tet methylcytosine dioxygenase 2): ExTRI2; PMID 33929500
- BCL2L12 (BCL2 like 12): ExTRI2; PMID 24255920
- NANOG (Nanog homeobox): ExTRI2; PMID 27237378
- ETV5 (ETS variant transcription factor 5): ExTRI2; PMID 32492700
- CLEC5A (C-type lectin domain containing 5A): ExTRI2; PMID 29532865
- BCL2L13 (BCL2 like 13): ExTRI2; PMID 24255920
- ASXL2 (ASXL transcriptional regulator 2): ExTRI2; PMID 12888926
